ABTB1 (Homo sapiens): relations recorded in Comparative Toxicogenomics Database

ABTB1 is affected by 17beta-estradiol [PMID 31614463]; 2,3,7,8-tetrachlorodibenzodioxine [PMID 21570461, 22574217]; 5-aza-2'-deoxycytidine [PMID 23300844]; acrylamide [PMID 32763439]; bisphenol A [PMID 25047013]; calcitriol [PMID 21592394]; cisplatin [PMID 23300844, 27392435]; dicrotophos [PMID 28302478]; ozone [PMID 35430440]; sunitinib [PMID 31533062]; testosterone [PMID 21592394]; toluene [PMID 26717081]; tunicamycin [PMID 22378314]; urethane [PMID 28818685]; valproic acid [PMID 15901671, 19101580].